(indol-3-yl)acetate,NADH:oxygen oxidoreductase (2-hydroxylating)
KEGG reaction R11730

Equation:
Indole-3-acetate + NADH + H+ + Oxygen <=> (2-Hydroxy-1H-indol-3-yl)acetate + NAD+ + H2O

Compounds:
H2O (C00001, H2O)
NAD+ (C00003, C21H28N7O14P2)
NADH (C00004, C21H29N7O14P2)
Oxygen (C00007, O2)
H+ (C00080, H)
Indole-3-acetate (C00954, C10H9NO2)
(2-Hydroxy-1H-indol-3-yl)acetate (C21619, C10H9NO3)

Substrate-product pairs:
Indole-3-acetate / (2-Hydroxy-1H-indol-3-yl)acetate (RC03365)

Enzymes:
indole-3-acetate monooxygenase (EC 1.14.13.235)

Cross-references:
RHEA: 41214
